CAPN15 (small optic lobes homolog (Drosophila))
Signalling relations curated in SPIKE. Organism: Homo sapiens.

- Interacts with: UBR7 (IP) [PMID 16713569]; RCHY1 (IP) [PMID 16713569]; RAB11FIP4 (IP) [PMID 16713569]